SynGO synapse annotation of Cyld
Organism: Rattus norvegicus
Type: Gene Ontology causal activity model
Rationale: "A DUB that selectively cleaves K63 chains is CYLD (PMID:19626045). ... We detected a markedly higher amount of CYLD in PSD compared with other fractions (Fig. 3A). In HEK293FT cells, CYLD inhibited TRAF6-induced K63 ubiquitination of PSD-95 (Fig. 3F). In vitro deubiquitination assays showed that WT CYLD, but not the C601A mutant lacking the DUB enzymatic activity, substantially diminished K63 ubiquitination of PSD-95 (Fig. 3G). These results suggest that CYLD is a PSD-enriched DUB that removes K63 chains on PSD- Additional experiments confirm that TRAF6 and CYLD are E3 ligases and DUBs for PSD-95, respectively, in neurons. Both TRAF6 and CYLD colocalized with PSD-95 on dendrites of cultured hippocampal neurons (Fig. S3A). Interactions between endogenous PSD-95 and TRAF6, Ubc13, Uev1A, or CYLD in mouse forebrain were also detected (Fig. S3 F-I). Importantly, overexpression of TRAF6, but not the E3 ligase-deficient mutant C70A, increased, but knockdown of TRAF6 decreased, K63 ubiquitination of PSD-95 in hippocampal neurons (Fig. 3 I, J, M, and N and Fig. S3C). In contrast, CYLD overexpression decreased, but knockdown increased, K63 ubiquitination of PSD-95 (Fig. 3 K-N). Thus, TRAF6-Ubc13/Uev1A-CYLD is a neuronal E2-E3-DUB complex regulating K63 ubiquitination of PSD-95.". Experimental description: M&M: "high-density (1 × 106) hippocampal neurons were prepared from E18 rat embryos"

Annotated activities:
1. activity of Cyld [RNAi, cell fractionation, cell-based assay, over expression analysis, qualitative western immunoblotting: PMID 28973854]
   part of: regulation protein catabolic process at postsynapse (occurs in glutamatergic synapse (part of hippocampal formation)) [PMID 28973854]

Gene products: Cyld